MNXR133078: aldehyde dehydrogenase (NAD(+))

Reaction: NADH + p-(dimethylamino)benzoate = 4-(dimethylamino)benzaldehyde + NAD(+) + H2O
Not balanced or not checked.
Compounds:
- NADH (MNXM10; chebi:57945), C21H27N7O14P2, charge -2, SMILES NC(=O)C1=CN([C@@H]2O[C@H](COP(=O)([O-])OP(=O)([O-])OC[C@H]3O[C@@H](N4C=NC5=C4N=CN=C5N)[C@H](O)[C@@H]3O)[C@@H](O)[C@H]2O)C=CC1
- p-(dimethylamino)benzoate (MNXM168759; sabiorkM:21001)
- 4-(dimethylamino)benzaldehyde (MNXM166296; chebi:91114), C9H11NO, charge 0, SMILES CN(C)C1=CC=C(C=O)C=C1
- NAD(+) (MNXM8; chebi:57540), C21H26N7O14P2, charge -1, SMILES NC(=O)C1=CC=C[N+]([C@@H]2O[C@H](COP(=O)([O-])OP(=O)([O-])OC[C@H]3O[C@@H](N4C=NC5=C4N=CN=C5N)[C@H](O)[C@@H]3O)[C@@H](O)[C@H]2O)=C1
- H2O (WATER; mnx:WATER), H2O, charge 0, SMILES [H]O[H]
EC numbers: 1.2.1.3 (aldehyde dehydrogenase (NAD(+)))

The same reaction in each source database:
- SABIO-RK 6958: NAD+ + H2O + p-(dimethylamino)benzaldehyde = NADH + H+ + p-(dimethylamino)benzoate
